Serine/threonine-protein kinase PLK2 (gene PLK2, UniProt Q9NYY3, HMDBP01434, locus 5q12.1-q13.2); also called PLK-2, Polo-like kinase 2, Serine/threonine-protein kinase SNK, Serum-inducible kinase

Organism: Homo sapiens
Type: enzyme
EC: 2.7.11.21
General function: Involved in protein binding
Specific function: May play a role in the division of at least some cell types, such as fibroblasts, and could function in embryogenesis, wound healing or neoplasia
Domains: Pkinase (PF00069), POLO_box (PF00659)

Associated metabolites:
Adenosine triphosphate; ADP

Gene Ontology:
Function: receptor signaling protein serine/threonine kinase activity; protein binding; protein kinase activity; protein serine/threonine kinase activity; polo kinase kinase activity; kinase activity; binding; catalytic activity; transferase activity; transferase activity, transferring phosphorus-containing groups; atp binding; adenyl ribonucleotide binding; nucleoside binding; purine nucleoside binding; adenyl nucleotide binding
Process: cellular metabolic process; phosphorus metabolic process; phosphate metabolic process; metabolic process; protein amino acid phosphorylation; phosphorylation

References:
PMID 15489334, PMID 17344846